# C1QB
Organism: Homo sapiens
Protein name: Complement C1q subcomponent subunit B

Ligands in cell-cell communication lists:
1. MBL2 (Mannose-binding protein C): listed by Cellinker (via LIANA), LIANA consensus, NicheNet v2